Relations of Homo sapiens SIM2 in PhosphoSitePlus, through Pathway Commons

SIM2 has its phosphorylation controlled by ATM [PMID 30531838].